Organism: Shewanella frigidimarina (strain NCIMB 400)

Sub-pathway: L-serine from 3-phospho-D-glycerate
Step 2 of 3: Phosphoserine aminotransferase, gene serC (Sfri_2129), UniProt Q081U0, EC 2.6.1.52
  O-phospho-L-serine + 2-oxoglutarate = 3-phosphooxypyruvate + L-glutamate [RHEA:14329]
  4-(phosphooxy)-L-threonine + 2-oxoglutarate = (R)-3-hydroxy-2-oxo-4-phosphooxybutanoate + L-glutamate [RHEA:16573]
  Cofactors: pyridoxal 5'-phosphate
  Location: Cytoplasm
  Function: Catalyzes the reversible conversion of 3-phosphohydroxypyruvate to phosphoserine and of 3-hydroxy-2-oxo-4-phosphonooxybutanoate to phosphohydroxythreonine.
  Evidence for the pathway: by sequence model

Pathway: L-serine biosynthesis (amino-acid biosynthesis) in Shewanella frigidimarina (strain NCIMB 400).
